The role of the HBP and protein O-linked GlcNAc conjugation in the regulation of Drosophila physiology
Regulation of Carbohydrate Energy Metabolism in Drosophila melanogaster. Jaakko Mattila, et al. Genetics. 2017 Dec;207(4):1231-1253. PMC5714444, F2

The role of the HBP and protein O-linked GlcNAc conjugation in the regulation of Drosophila physiology. Schematic presentation of the HBP (A) and the known processes regulated by protein O-linked GlcNAc conjugation (B). (A) HBP competes for F-6-P with PFK, the rate-limiting enzyme of glycolysis. In the first and rate-limiting step of HBP, GFAT conjugates an amine group from glutamine to the F-6-P yielding GlcN-6-P and glutamate. In the following step, GNPNAT conjugates the acetyl group from acetyl-CoA to yield GlcNAc-6-P, which is then isomerized to GlcNAc-1-P by PGM3. Finally, UDP is conjugated to the GlcNAc-1-P by UAP1 to yield UDP-GlcNAc, which is a substrate for macromolecule glycosylation and chitin biosynthesis. Hence, HBP integrates inputs from glucose (G-6-P), amino acid (glutamine), fatty acid (acetyl-CoA) and energy (UDP) metabolism, making it a sensor of cellular nutrient and energy metabolism. N-linked glycosylation, covalent attachment of an oligosaccharide to asparagine residues, is a mechanism of protein maturation and trafficking between cell compartments. The UDP-GlcNAc polymer, also known as chitin, is the key component of Drosophila exoskeleton. (B) O-linked GlcNAcylation is a transient protein post-translational modification mechanism, which targets threonine and serine residues. O-linked GlcNAcylation is mediated by the activities of OGT and OGA to conjugate and deconjugate glucosamine, respectively. O-linked GlcNAcylation can compete, enhance, or attenuate protein phosphorylation, making it an important mechanism to regulate protein activity. In Drosophila, the activity of OGT is known to be involved in maintenance of chromatin state, in regulating larval growth through insulin signaling, and in regulating the maintenance of circadian rhythm. F-6-P, fructose-6-phosphate; G-6-P, glucose-6-phosphate; GFAT1/2, glutamine fructose-6-phosphate amidotransferase 1/2; GlcN-6-P, glucosamine-6-phosphate; GlcNAc, N-acetylglucosamine; GlcNAc-1-P, N-acetyl-D-glucosamine-1-phosphate; GlcNAc-6-P, N-acetyl-D-glucosamine-6-phosphate; GNPNAT, glucosamine-phosphate N-acetyltransferase; HBP, hexosamine biosynthesis pathway; HXK, hexokinase; OGA, O-GlcNAcase; OGT, O-GlcNAc transferase; PFK, phosphofructokinase; PGI, phosphoglucose isomerase; PGM3, phosphoglucomutase 3; UAP1, UDP-N-acetylglucosamine pyrophosphorylase; UTP, uridine triphosphate.

Candidate Homo sapiens genes, from OCR of the figure and alias matching: OGT, OGA, PGM3, UAP1
